Relations of Homo sapiens RBM38 in Comparative Toxicogenomics Database, through Pathway Commons
Gene-to-gene relations here were derived automatically, often by joining two papers through a shared chemical. They need not mean that one gene acts on the other.

RBM38 has its state changed by AQP7 [PMID 11972053, 32406909]; AQP9 [PMID 11972053, 19341753, 32406909]; AS3MT [PMID 28537708, 32406909]; CTSL [PMID 23968587, 32406909]; GSTO1 [PMID 16930657, 32406909]; PNP [PMID 12928150, 19248796, 32406909]; SLCO1B1 [PMID 16479312, 32406909].
RBM38 is affected by 2-methylcholine [PMID 21179406]; 4,4'-sulfonyldiphenol [PMID 25912373]; Aflatoxin B2 alpha [PMID 30157460]; Arsenic [PMID 25304211]; Arsenic Trioxide [PMID 15894607]; Licochalcone B [PMID 33647349]; N(alpha)-methyl-L-tryptophan [PMID 31054353]; aflatoxin B1 [PMID 22100608]; all-trans-retinoic acid [PMID 15894607, 33167477]; aristolochic acid A [PMID 33212167]; arsenite(3-) [PMID 23974009, 32406909]; benzo[a]pyrene [PMID 21632981, 27901495, 32234424, 32717239]; bisphenol A [PMID 15223131]; cisplatin [PMID 19561079, 27392435]; cyclosporin A [PMID 27989131]; diazinon [PMID 22964155]; ethyl methanesulfonate [PMID 23649840]; ivermectin [PMID 32959892]; kojic acid [PMID 16595896]; methyl methanesulfonate [PMID 23649840]; paracetamol [PMID 22230336, 29067470, 33387578]; quercetin [PMID 21632981]; quercitrin [PMID 25193878]; ribonucleotide; sunitinib [PMID 31533062].
RBM38 is affected by temozolomide [PMID 31758290]; triclosan [PMID 30510588]; urethane [PMID 28818685]; valproic acid [PMID 17963808, 24935251, 25979313, 29154799].
RBM38 is in a complex with G3BP1.